ECM2 (SGD:S000000269)
GO-CAM causal activity model. Organism: Saccharomyces cerevisiae S288C.

Annotated activities:
- ECM2 acts in mRNA splicing, via spliceosome [genetic interaction: PMID 9528778]
Other statements:
- ECM2 (located in nucleus) [high throughput direct assay: PMID 14562095]